Schematic diagram of proposed EGCG-stimulated signaling pathway to activate lipophagy
Epigallocatechin Gallate (EGCG) Stimulates Autophagy in Vascular Endothelial Cells. Hae-Suk Kim, et al. J Biol Chem. 2013 Aug 2;288(31):22693-22705. PMC3829354, FIGURE 9

Schematic diagram of proposed EGCG-stimulated signaling pathway to activate lipophagy. EGCG-induced oscillation of cytosolic Ca2+ levels by stimulating Ca2+ store in ER that activates CaMKKβ/AMPK pathways and facilitation of autophagic flux. Saturated fatty acid (palmitate) causes impairment of autophagic flux, which leads to accumulation of ectopic lipid accumulation. The facilitated autophagic flux by EGCG affects degradation of accumulated lipid droplets in vascular endothelial cells, which may contribute to improvement of cardiovascular function and prevention of cardiovascular disease. This EGCG-stimulated lipophagy may explain the beneficial health effect of green tea consumption.

Text mining of the figure suggests these Homo sapiens genes: PRKAG1, PRKAA1, PRKAA2, PRKAB2, CAMKK2, PRKAG3, PRKAB1, PRKAG2
